Dnajc27 (MGI:MGI:2443036)
Organism: Mus musculus
Type: Gene Ontology causal activity model

Other statements:
- Dnajc27 (located in mitochondrion) [high throughput direct assay: PMID 18614015]